ADAR deaminase activity is required to prevent activation of ZBP1-mediated programmed cell death (Human).
GO-CAM causal activity model. Organism: Homo sapiens.

Steps, upstream to downstream:
1. double-stranded RNA adenosine deaminase activity, enabled by ADAR [sequence similarity: GO_REF:0000024]
   occurs in: cytoplasm [PMID 7565688]
   part of: negative regulation of programmed cell death [PMID 40627395]
   removes input for (-) step 9 (ZBP1 left-handed Z-RNA immune receptor activity) [sequence similarity: GO_REF:0000024]; step 7 (ZBP1 left-handed Z-RNA immune receptor activity) [sequence similarity: GO_REF:0000024]; step 2 (ZBP1 left-handed Z-RNA immune receptor activity) [sequence similarity: GO_REF:0000024]

2. left-handed Z-RNA immune receptor activity, enabled by ZBP1 [sequence similarity: GO_REF:0000024]
   occurs in: cytoplasm [PMID 16876127]
   part of: positive regulation of pyroptotic inflammatory response [PMID 40627395]
   indirectly positively regulates (+) step 3 (NLRP3 cysteine-type endopeptidase activator activity) [sequence similarity: GO_REF:0000024]

3. cysteine-type endopeptidase activator activity, enabled by NLRP3 [direct assay: PMID 31189953]
   input: CASP1 [PMID 31189953]
   occurs in: membrane [PMID 30487600]
   part of: protein maturation (part of NLRP3 inflammasome complex assembly) [PMID 31189953]
   directly positively regulates (+) step 4 (CASP1 cysteine-type endopeptidase activity) [direct assay: PMID 31189953]

4. cysteine-type endopeptidase activity, enabled by CASP1 [direct assay: PMID 32109412]
   input: GSDMD [PMID 32109412]
   occurs in: cytosol [PMID 20197547]
   part of: protein maturation (part of positive regulation of inflammatory response) [PMID 32109412]
   directly positively regulates (+) step 5 (GSDMD phosphatidylinositol-4-phosphate binding) [direct assay: PMID 32109412]

5. phosphatidylinositol-4-phosphate binding, enabled by GSDMD [direct assay: PMID 36227980]
   occurs in: plasma membrane [PMID 36227980]
   part of: pyroptotic inflammatory response [PMID 36227980]
   directly positively regulates (+) step 6 (GSDMD wide pore channel activity) [direct assay: PMID 36227980]

6. wide pore channel activity, enabled by GSDMD [direct assay: PMID 33883744]
   input: IL1B [PMID 33883744]; IL18 [PMID 33883744]
   occurs in: plasma membrane [PMID 33883744]
   part of: protein secretion (part of positive regulation of inflammatory response (part of pyroptotic inflammatory response)) [PMID 33883744]

7. left-handed Z-RNA immune receptor activity, enabled by ZBP1 [sequence similarity: GO_REF:0000024]
   occurs in: cytoplasm [PMID 16876127]
   part of: positive regulation of apoptotic process [PMID 40627395]
   indirectly positively regulates (+) step 8 (CASP8 cysteine-type endopeptidase activity) [sequence similarity: GO_REF:0000024]

8. cysteine-type endopeptidase activity, enabled by CASP8 [direct assay: PMID 21737330]
   occurs in: cytosol [PMID 17167422]
   part of: extrinsic apoptotic signaling pathway [PMID 21785459, PMID 35446120]

9. left-handed Z-RNA immune receptor activity, enabled by ZBP1 [sequence similarity: GO_REF:0000024]
   input: RIPK3 [GO_REF:0000024]
   occurs in: cytoplasm [PMID 16876127]
   part of: necroptotic signaling pathway [PMID 32200799]
   directly positively regulates (+) step 10 (RIPK3 protein serine/threonine kinase activity) [sequence similarity: GO_REF:0000024]

10. protein serine/threonine kinase activity, enabled by RIPK3 [direct assay: PMID 37884510]
   input: MLKL [PMID 37884510]
   occurs in: cytosol [PMID 22265413]
   part of: necroptotic signaling pathway [PMID 37884510]
   directly positively regulates (+) step 11 (MLKL wide pore channel activity) [direct assay: PMID 37884510]

11. wide pore channel activity, enabled by MLKL [direct assay: PMID 24703947]
   occurs in: plasma membrane [PMID 24703947]
   part of: execution phase of necroptosis [PMID 24703947]

Gene products: ADAR, CASP1, CASP8, GSDMD, IL18, IL1B, MLKL, NLRP3, RIPK3, ZBP1